RPP21: pathway-derived functional interactions
Reactome functional interaction network. Organism: Homo sapiens.

- RPP21 is acted on by [activation, same complex, shared input] CSNK1D, CSNK1E.
- RPP21 is acted on by [activation] BUD23.
- RPP21 is acted on by [catalysis, same complex, shared input] NOB1.
- RPP21 is functionally linked, without direction, to [same complex] BYSL, FAU, LTV1, PNO1, POP1, POP4, POP5, POP7, RIOK1, RIOK2, RPP14, RPP25, RPP30, RPP38, RPP40, RPS10, RPS11, RPS12, RPS13, RPS14, RPS15, RPS15A, RPS16, RPS17, RPS18, RPS19, RPS2, RPS20, RPS21, RPS23, RPS24, RPS25, RPS26, RPS27, RPS27A, RPS28, RPS29, RPS3, RPS3A, RPS4X, RPS4Y1, RPS5, RPS6, RPS7, RPS8, RPS9, RPSA, TSR1.
- RPP21 is functionally linked, without direction, to [shared input] RIOK3.